SAG compound
Homo sapiens, Comparative Toxicogenomics Database, MeSH C468918

SAG compound results in increased expression of mRNA:
- GLI1, IDH2, PAX6, SHH (PMID 36205257)

SAG compound results in increased expression of protein:
- GLI1, IDH2 (PMID 36205257)

SAG compound results in decreased expression of protein:
- PAX6 (PMID 36205257)

Interactions in context:
- [SAG compound co-treated with 2,4-di-tert-butylphenol co-treated with Fibroblast Growth Factor 2] results in increased expression of KEAP1 mRNA (PMID 36682590)
- [SAG compound co-treated with 2,4-di-tert-butylphenol co-treated with Fibroblast Growth Factor 2] results in decreased expression of PAX9 mRNA (PMID 36682590)
- [SAG compound co-treated with 2,4-di-tert-butylphenol co-treated with Fibroblast Growth Factor 2 co-treated with Ascorbic Acid co-treated with alpha-glycerophosphoric acid co-treated with Dexamethasone] results in decreased expression of RUNX2 mRNA (PMID 36682590)
- [SAG compound co-treated with 2,4-di-tert-butylphenol co-treated with Fibroblast Growth Factor 2 co-treated with Ascorbic Acid co-treated with alpha-glycerophosphoric acid co-treated with Dexamethasone] results in decreased expression of SP7 mRNA (PMID 36682590)
- [SAG compound co-treated with 2,4-di-tert-butylphenol co-treated with Fibroblast Growth Factor 2 co-treated with Ascorbic Acid co-treated with alpha-glycerophosphoric acid co-treated with Dexamethasone] results in increased expression of SPP1 mRNA (PMID 36682590)

Effects on cell and tissue processes:
- SAG compound results in increased cell population proliferation, in Brain, Cell Line, Tumor (PMID 36205257)
